Transport systems of one family in the Transporter Classification Database (Putative transport proteins).

Putative holin of 132 aas and 2 TMSs.
  Example: Putative holin of Candidatus Nitrosoarchaeum limnia [Thaumarchaeota]
  Substrates: molecule
  Protein: S2E3C4 - Uncharacterized protein - Candidatus Nitrosoarchaeum limnia BG20 - 2 TMS

Putative holin of 157 aas and 2 TMSs
  Example: Putative holin of Candidatus Nitrosoarchaeum limnia [Thaumarchaeota]
  Substrates: molecule
  Protein: S2EKR9 - Uncharacterized protein - Candidatus Nitrosoarchaeum limnia BG20 - 2 TMS

Putative holin of 165 aas and 2 TMSs
  Example: Putative holin of Candidatus Nitrosoarchaeum koreensis [Thaumarchaeota]
  Substrates: molecule
  Protein: F9CY75 - Uncharacterized protein - Candidatus Nitrosoarchaeum koreensis MY1 - 2 TMS

Putative holin of 121 aas and 2 TMSs.
  Example: UP of Nitrosopumilus sp. Nsub
  Protein: WP_067959101.1 - hypothetical protein - Nitrosopumilus sp. Nsub - 2 TMS

Putative holin of 179 aas and 2 TMSs
  Example: UP of uncultured marine thaumarchaeote SAT1000_07_E05
  Protein: AIF22088.1 - hypothetical protein - uncultured marine thaumarchaeote SAT1000_07_E05 - 2 TMS

Uncharacterized protein of 202 aas and 2 TMSs
  Example: UP of Ignicoccus islandicus
  Protein: WP_075049486.1 - hypothetical protein - Ignicoccus islandicus - 2 TMS

Uncharacterized protein of 144 aas and 2 TMSs.
  Example: UP of Candidatus Heimdallarchaeota archaeon B3_Heim (marine sediment metagenome)
  Protein: PWI48317.1 - hypothetical protein CEE45_07635 - Candidatus Heimdallarchaeota archaeon B3_Heim - 2 TMS

Uncharacterized protein of 115 aas and 2 adjacent N-terminal TMSs.
  Example: UP of Archaeoglobales archaeon (marine sediment metagenome)
  Protein: RLI80770.1 - hypothetical protein DRP04_07645 - Archaeoglobales archaeon - 2 TMS

Uncharacterized protein of 170 aas and 2 N-terminal TMSs.
  Example: UP of Ignicoccus islandicus
  Protein: WP_157058728.1 - hypothetical protein - Ignicoccus islandicus - 3 TMS

Name of this entry: The Putative Archaeal 2 TMS Holin (A2-Hol) Family (TC 9.B.109).